Reaction: octanoyl-CoA (MNXM1093479) + NADP(+) (MNXM5) = (2E)-octenoyl-CoA (MNXM1106007) + H(+) (MNXM1) + NADPH (MNXM738702)
Mass and charge balanced.

The same reaction in each source database:
- BiGG: Nicotinamide adenine dinucleotide phosphate + Octanoyl-CoA (n-C8:0CoA) = H+ + Nicotinamide adenine dinucleotide phosphate - reduced + Trans-Oct-2-enoyl-CoA
- BiGG: H+ + Nicotinamide adenine dinucleotide phosphate - reduced + (2E)-Octenoyl Coenzyme A = Nicotinamide adenine dinucleotide phosphate + Octanoyl-CoA (n-C8:0CoA)
- KEGG: Octanoyl-CoA + NADP+ <=> trans-Oct-2-enoyl-CoA + NADPH + H+
- Rhea: (2E)-octenoyl-CoA + NADPH + H(+) = octanoyl-CoA + NADP(+)
- SABIO-RK: H+ + NADPH + Octenoyl-CoA = NADP+ + Octanoyl-CoA
- SABIO-RK: NADP+ + Octanoyl-CoA = H+ + NADPH + trans-Oct-2-enoyl-CoA
- ModelSEED: NADP + Octanoyl-CoA = NADPH + H+ + (2E)-Octenoyl-CoA
- ModelSEED: NADPH + H+ + (2E)-Octenoyl-CoA = NADP + Octanoyl-CoA
- VMH: Nicotinamide adenine dinucleotide phosphate + Octanoyl-CoA (n-C8:0CoA) => h + Nicotinamide adenine dinucleotide phosphate - reduced + (2E)-Octenoyl-CoA

Names: Trans-2-enoyl-CoA reductase (NADPH) (C8:0); Trans-Oct-2-Enoyl Coenzyme A Reductase; trans-Oct-2-enoyl-CoA reductase; NADPH-dependent trans-2-enoyl-CoA reductase; R03776; acyl-CoA:NADP+ trans-2-oxidoreductase; reductase, trans-enoyl coenzyme A; trans-2-enoyl-CoA reductase (NADPH); trans-2-enoyl-CoA reductase (NADPH2); rxn772_m; rxn772_p; enoyl-[acyl-carrier-protein] reductase (NADPH, Si-specific); enoyl-[acyl-carrier-protein] reductase; acyl-CoA dehydrogenase (NADP(+))
EC numbers: 1.3.1.10 (enoyl-[acyl-carrier-protein] reductase (NADPH, Si-specific)); 1.3.1.104 (enoyl-[acyl-carrier-protein] reductase); 1.3.1.38 (trans-2-enoyl-CoA reductase (NADPH)); 1.3.1.8 (acyl-CoA dehydrogenase (NADP(+)))
Source identifiers: BiGG ACOAR3m, BiGG r0633, KEGG R03776, Rhea 44952, SABIO-RK 8001, SABIO-RK 8991, ModelSEED rxn02678, ModelSEED rxn33325, ModelSEED rxn33327, VMH r0633
MetaNetX MNXR192338
